MNXR132038: reaction in the MetaNetX namespace

Reaction: adenosine 3',5'-bisphosphate (MNXM1103458) + Sulfated polysaccharide (MNXM169172) = 3'-phosphoadenylyl sulfate (MNXM1104555) + N-Sulfated polysaccharide (MNXM168608)
Not balanced or not checked.
Compounds:
- adenosine 3',5'-bisphosphate (MNXM1103458; chebi:58343), C10H11N5O10P2, charge -4, SMILES NC1=NC=NC2=C1N=CN2[C@@H]1O[C@H](COP(=O)([O-])[O-])[C@@H](OP(=O)([O-])[O-])[C@H]1O
- Sulfated polysaccharide (MNXM169172; sabiorkM:28809)
- 3'-phosphoadenylyl sulfate (MNXM1104555; chebi:58339), C10H11N5O13P2S, charge -4, SMILES NC1=NC=NC2=C1N=CN2[C@@H]1O[C@H](COP(=O)([O-])OS(=O)(=O)[O-])[C@@H](OP(=O)([O-])[O-])[C@H]1O
- N-Sulfated polysaccharide (MNXM168608; sabiorkM:28810)
EC numbers: 2.8.2

The same reaction in each source database:
- SABIO-RK 13432: 3'-Phosphoadenylyl sulfate + N-Sulfated polysaccharide = Adenosine 3',5'-bisphosphate + Sulfated polysaccharide
